Polybrominated Biphenyls
Rattus norvegicus, Comparative Toxicogenomics Database, MeSH D011075

Polybrominated Biphenyls analog results in decreased activity of protein:
- P4hb (PMID 22201216)

Interactions in context:
- Polybrominated Biphenyls analog inhibits the reaction [Triiodothyronine results in increased expression of GH1 mRNA] (PMID 22201216)
- Polybrominated Biphenyls analog inhibits the reaction [Triiodothyronine results in increased expression of GH1 protein] (PMID 22201216)
- Polybrominated Biphenyls inhibits the reaction [Triiodothyronine results in increased activity of THRA protein] (PMID 21396401)
- Polybrominated Biphenyls metabolite inhibits the reaction [Triiodothyronine binds to THRA protein] (PMID 24076165)
- Polybrominated Biphenyls inhibits the reaction [Triiodothyronine results in increased activity of THRB protein] (PMID 21396401)

Effects on cell and tissue processes:
- Polybrominated Biphenyls inhibits the reaction [Triiodothyronine affects cellular response to thyroid hormone stimulus], in Pituitary Gland, Cell Line (PMID 24076165)
